Ortholog: vacuolar protein sorting-associated protein 8
KEGG ortholog K20178
Symbol: VPS8

Pathways
  Autophagy - yeast (map04138)
  Efferocytosis (map04148)

Functional classification
  KEGG Orthology (KO) > Brite Hierarchies > Protein families: genetic information processing > Membrane trafficking
  Membrane trafficking > Endosome - Lysosome transport > Tethering complex > CORVET complex

Genes in model organisms
  Homo sapiens (human): VPS8
  Mus musculus (house mouse): Vps8
  Drosophila melanogaster (fruit fly): Vps8
  Caenorhabditis elegans (nematode): vps-8
  Saccharomyces cerevisiae (budding yeast): VPS8
  Arabidopsis thaliana (thale cress): SETH5
  Rattus norvegicus (rat): Vps8
  Danio rerio (zebrafish): vps8
  Schizosaccharomyces pombe (fission yeast): vps8
  Oryza sativa japonica (Japanese rice): 4328144

Cross-references
  GO: 0033263

References
  Perini ED et al. Mammalian CORVET is required for fusion and conversion of distinct early endosome subpopulations. Traffic 15:1366-89 (2014) doi:10.1111/tra.12232
  Horazdovsky BF et al. A novel RING finger protein, Vps8p, functionally interacts with the small GTPase, Vps21p, to facilitate soluble vacuolar protein localization. J Biol Chem 271:33607-15 (1996) PMID:8969229
